BCR1 regulon (part 1 of 2)
Candida albicans SC5314, YEASTRACT+

Systematic name: CR_06440C_A
Product: transcription factor BCR1
Targets: 3418 genes: 234 with DNA binding evidence, 3346 with expression evidence, 162 with both
Sign: positive means that the factor raises the gene's expression

ChIP (direct evidence; PMID 23808664). Strain SC5314. Condition: Opaque cells. Genes bound (4):
CUP9, CZF1, EFG1, NRG1

ChIP (direct evidence; PMID 23808664). Strain SC5314. Condition: White cells. Genes bound (4):
CUP9, CZF1, EFG1, NRG1

RT-PCR - wt vs mutant promoter sequence (direct evidence; PMID 28745020). Strain SC5314. Condition: YPD 30.C. Genes positively regulated (2):
ECE1, RTA3

Chip-on-chip (direct evidence; PMID 22265407). Strain SC5314. Condition: Biofilm. Genes bound (232):
AAF1, ADAEC, ADE2, AGA1, AHR1, ALG6, ALS1, ALS4, ALS6, BCR1, BMT1, BMT7, BRG1, BUD5, NAA25, C1_01510W_A, C1_03870C_A, C1_03880C_A, CIS308, C1_04940C_A, C1_04990C_A, C1_05150C_A, C1_06320W_A, C1_07280C_A, C1_09540W_A,
C1_10140C_A, C1_10580C_A, C1_10840C_A, C1_10850W_A, C1_13330C_A, ZMS1, C1_14350W_A, C2_01750C_A, C2_01760C_A, C2_03530W_A, MNN42, C2_03700W_A, MNN41, C2_05640W_A, C2_08060W_A, RHA1, C3_00100W_A, C3_00210C_A, C3_01020W_A, C3_01310W_A, C3_02660W_A, C3_03460C_A, C3_03470W_A, C3_04730C_A, C3_05160C_A,
C3_05360C_A, C3_05440C_A, C3_05450C_A, C3_05460W_A, C3_05990C_A, C3_06830C_A, C3_06950W_A, C3_07170C_A, C3_07550C_A, C4_00750C_A, C4_02720C_A, C4_02740W_A, C4_04010W_A, C4_04020C_A, C4_04090C_A, C4_04860W_A, C4_05350W_A, C4_05900C_A, C4_06420W_A, C4_06740C_A, C5_00510W_A, C5_01090C_A, C5_01110W_A, C5_03260C_A, C5_03880C_A,
C5_04030W_A, C5_04050W_A, C5_04140W_A, C5_04850W_A, C5_04940W_A, C6_00290W_A, C6_00490W_A, GPX31, C6_02680W_A, C6_03360C_A, C6_03370W_A, C6_04140C_A, C6_04150W_A, C6_04410C_A, C6_04420W_A, C7_00420C_A, C7_00430W_A, C7_00630C_A, C7_00880C_A, C7_02260W_A, C7_04210C_A, CAN1, CAN3, CDR3, CFL4,
CHT2, CLN3, CRZ2, CR_00040C_A, CR_00310C_A, CR_01440C_A, CR_02630C_A, CR_04680C_A, CR_04710W_A, CR_04820W_A, CR_05580C_A, CR_06140W_A, CR_06450W_A, CR_09390C_A, CR_09410W_A, CSP37, CSR1, CUP9, CYC3, CZF1, DAP2, DEF1, DIP5, ECM22, ECM29,
ECM33, EFG1, ENA2, FAA4, FCR1, FCR3, FCY23, FET31, FGR42, GAC2, GAL1, GAL10, GAP4, GIG1, GPR1, GPX2, GRF10, GRP2, GSC1, GUT2, HAP41, HGT1, HGT10, HGT19, HGT2,
HGT7, HIP1, IFF8, IHD1, INO2, ISU1, JEN2, LIP5, LPI9, MAL31, MIG1, MNN12, MNN4, MSB2, NCE103, NRG1, OYE23, PGA16, PGA30, PGA31, PGA59, PMA1, PSA2, PTH2, PTR22,
RAS2, RAX1, RBD1, RBR1, RBR2, RBT4, RBT5, RFG1, RHB1, RHD1, RHD3, RIM101, RIM8, RME1, RNR3, RPN4, SAP2, SAP4, SAP5, SAP7, SBP1, SFL1, SFL2, SFU1, SIT1,
SOD4, SOK1, SPE2, SPO75, SRR1, SSN6, STP2, SWE1, TCC1, TEC1, TEF4, TOP1, TRY5, TYE7, UME6, URA2, URA3, VCX1, WOR1, WOR2, WOR3, WOR4, WSC2, XUT1, YHB1,
YIM1, YNK1, YWP1, ZCF1, ZCF21, ZCF31, ZRT2

Microarray analysis - wt vs TF mutant (indirect evidence; PMID 15964282). Strain SC5314. Condition: YPD 30.C. Genes negatively regulated (3):
AGA1, CFL5, MNN45

Microarray analysis - wt vs TF mutant (indirect evidence; PMID 15964282). Strain SC5314. Condition: YPD 30.C. Genes positively regulated (26):
AKL1, C1_00660C_A, C4_00170W_A, C4_05790W_A, C5_00230C_A, CAS4, CDC11, CFL2, CMD1, CR_02270C_A, CR_03700C_A, DPB2, HNT1, JEN1, MLH1, MUB1, RDH54, RGA2, RNA1, RPT5, SAP10, SAP2, SEC24, SEF2, SIM1,
UFE1

Northern blot - wt vs TF mutant (indirect evidence; PMID 15964282). Strain SC5314. Condition: YPD 30.C. Genes positively regulated (5):
ALS3, ECE1, HWP1, HYR1, RBT5

Northern blot - wt vs TF mutant (indirect evidence; PMID 15964282). Strain SC5314. Condition: YPD 30.C. Genes negatively regulated (1):
ECM331

RT-PCR - wt vs TF mutant (indirect evidence; PMID 16839200). Strain SC5314. Condition: Spider medium. Genes positively regulated (2):
ALS1, ALS3

Northern blot - wt vs TF mutant (indirect evidence; PMID 16839200). Strain SC5314. Condition: Spider medium. Genes positively regulated (5):
CHT2, ECE1, HWP1, HYR1, RBT5

RT-PCR - wt vs TF mutant (indirect evidence; PMID 21283544). Strain SC5314. Condition: 3D model of the human oral mucosa. Genes positively regulated (1):
ALS3

RT-PCR - wt vs TF mutant (indirect evidence; PMID 22145027). Strain SC5314. Condition: SD medium + 50 mM glucose + 10% FBS at 37oC. Genes positively regulated (3):
CSA1, PGA7, RBT5

Microarray analysis - WT vs TF Deletion (indirect evidence; PMID 22544909). Strain DAY185. Condition: Oropharyngeal candidiasis (OPC) mouse model was used. The mice were sacrificed after either 1 or 5 days of infection. Transcription factor gene deletion. Genes positively regulated (10):
ADH1, ALS3, GCN4, HGT6, HWP1, IFE2, RNR22, SOD5, STF2, TYE7

Microarray analysis - WT vs TF Deletion (indirect evidence; PMID 22544909). Strain DAY185. Condition: Oropharyngeal candidiasis (OPC) mouse model was used. The mice were sacrificed after either 1 or 5 days of infection. Transcription factor gene deletion. Genes negatively regulated (20):
ALS2, ALS4, ALS9, C6_00080C_A, DDR48, ECM331, FAV2, MAE1, PGA17, PGA25, PGA53, PHR2, PIL1, RBR1, RBR2, SAP4, SAP6, SCW4, SOD4, TPK2

Microarray analysis - WT vs TF Deletion (indirect evidence; PMID 22544909). Strain DAY185. Condition: Cells were grown in Spider medium (1% nutrient broth, 1% d-mannitol, 0.2% K2HPO4). Transcription factor gene deletion. Genes negatively regulated (26):
AOX2, ZRT3, C3_06860C_A, C4_04250W_A, C6_00080C_A, CSH1, DDR48, ECM331, FAV2, FDH1, GCA2, HTA2, IFD6, PGA17, PGA25, PHR2, PRA1, RBR1, RBR2, RCT1, SAP2, SAP4, SCW4, SOD4, ZRT101,
ZRT2

Microarray analysis - wt vs TF mutant (indirect evidence; PMID 22544909). Strain SC5314. Condition: Oropharyngeal candidiasis (OPC). Genes negatively regulated (2):
C5_03510C_A, PGA37

Microarray analysis - wt vs TF mutant (indirect evidence; PMID 22544909). Strain SC5314. Condition: Oropharyngeal candidiasis (OPC). Genes positively regulated (2):
GCA1, PLB5

Microarray analysis - wt vs TF mutant (indirect evidence; PMID 22544909). Strain SC5314. Condition: Spider medium. Genes positively regulated (2):
HYR1, NRG1

Microarray analysis - wt vs TF mutant (indirect evidence; PMID 22544909). Strain SC5314. Condition: Spider medium. Genes negatively regulated (1):
SAP5

RT-PCR - wt vs TF mutant (indirect evidence; PMID 23563485). Strain SC5314. Condition: RPMI medium + 50 ?g/ml doxycycline - 16h biofilm. Genes positively regulated (8):
AQY1, CHK1, CSA1, CSA2, PGA10, PGA7, RBT5, WH11

RT-PCR - wt vs TF mutant (indirect evidence; PMID 23563485). Strain SC5314. Condition: RPMI medium + 50 ?g/ml doxycycline - 48h biofilm. Genes positively regulated (7):
CHK1, CSA1, CSA2, PGA10, PGA7, RBT5, WH11

NanoString wt vs TF mutant (indirect evidence; PMID 27935965). Strain SC5314. Condition: YPD growth, 37.C. Genes positively regulated (5):
ALS3, ECE1, HWP1, IHD1, RBT1

NanoString wt vs TF mutant (indirect evidence; PMID 27935965). Strain SC5314. Condition: YPD growth, 37.C, 4h. Genes positively regulated (5):
ALS3, ECE1, HWP1, IHD1, RBT1

RT-PCR - wt vs TF mutant (indirect evidence; PMID 28542528). Strain SC5314. Condition: YPD pH4. Genes positively regulated (1):
CHT2

RT-PCR - wt vs TF mutant (indirect evidence; PMID 28542528). Strain SC5314. Condition: YPD pH6. Genes positively regulated (1):
CHT2

RT-PCR - wt vs TF mutant (indirect evidence; PMID 28542528). Strain SC5314. Condition: YPD pH8. Genes positively regulated (1):
CHT2

RT-PCR - wt vs TF mutant (indirect evidence; PMID 28542528). Strain SN152. Condition: YPD medium, pH 8.0 (alkaline stress). Genes positively regulated (1):
CHT2

RT-PCR - wt vs TF mutant (indirect evidence; PMID 28542528). Strain SN152. Condition: Acidic stress (YPD + pH 4.0). Genes positively regulated (1):
CHT2

RT-PCR - wt vs TF mutant (indirect evidence; PMID 28542528). Strain SN152. Condition: Acidic stress (YPD + pH 6.0). Genes positively regulated (1):
CHT2

RT-PCR - wt vs TF mutant (indirect evidence; PMID 28605597). Strain SC5314. Condition: Biofilm in UFTYE medium supplemented with sucrose and in the presence of Glucosyltransferase B (GtfB), 24h, 37.C. Genes positively regulated (1):
HWP1

RT-PCR - wt vs TF mutant (indirect evidence; PMID 28605597). Strain SC5314. Condition: Mixed biofilm growth with S. mutans in UFTYE medium supplemented with sucrose, 24h, 37.C. Genes positively regulated (1):
HWP1

RT-PCR - wt vs TF mutant (indirect evidence; PMID 28745020). Strain SC5314. Condition: YPD 30.C. Genes positively regulated (1):
ALS3

RT-PCR - wt vs TF overexpression (indirect evidence; PMID 28745020). Strain BWP17. Condition: Control, YPD, 30.C. Genes positively regulated (3):
ALS3, ECE1, RTA3

RT-PCR - wt vs TF mutant (indirect evidence; PMID 28793308). Strain SN250. Condition: 48h biofilm. Genes positively regulated (2):
NDT80, ROB1

RT-PCR - wt vs TF mutant (indirect evidence; PMID 28793308). Strain SC5314. Condition: Biofilm growth in YETS medium (48h). Genes positively regulated (1):
TEC1

RT-PCR - wt vs TF mutant (indirect evidence; PMID 29318385). Strain SC5314. Condition: Biofilm-inducing media YETS. Genes positively regulated (1):
ALS1

RT-PCR - wt vs TF mutant (indirect evidence; PMID 29318385). Strain SC5314. Condition: Biofilm-inducing media YETS. Genes negatively regulated (3):
C1_01510W_A, HWP1, SAP6

NanoString wt vs TF mutant (indirect evidence; PMID 31116789). Strain SC5314. Condition: Hyphal growth (RPMI + 10% serum at 37°C for 4 hours). Genes positively regulated (8):
ADH5, ALS1, ALS3, C3_01540W_A, RBT1, RHR2, RNR22, UCF1

NanoString wt vs TF mutant (indirect evidence; PMID 31116789). Strain P57055. Condition: Hyphal growth (RPMI + 10% serum at 37°C for 4 hours). Genes negatively regulated (19):
ALS2, ALS4, AOX2, CHT3, GAP2, GCA2, GCN4, HAP43, HTA1, HTA2, MPS1, NRG1, PIR1, RTA3, SAP1, SAP99, SCW4, SIT1, ZRT101

NanoString wt vs TF mutant (indirect evidence; PMID 31116789). Strain P57055. Condition: Hyphal growth (RPMI + 10% serum at 37°C for 4 hours). Genes positively regulated (11):
BRG1, ECE1, FRP3, HWP1, IHD1, KIP4, KRE1, PGA34, PGA7, SOD5, UME6

NanoString wt vs TF mutant (indirect evidence; PMID 31116789). Strain P76067. Condition: Hyphal growth (RPMI + 10% serum at 37°C for 4 hours). Genes negatively regulated (7):
C1_05540C_A, C5_03510C_A, DDR48, HAP3, PGA17, SAP2, SAP6

NanoString wt vs TF mutant (indirect evidence; PMID 31116789). Strain P75010. Condition: Hyphal growth (RPMI + 10% serum at 37°C for 4 hours). Genes positively regulated (7):
C1_11320C_A, CUP9, FDH1, FRP1, PHO89, RBT5, TEC1

NanoString wt vs TF mutant (indirect evidence; PMID 31116789). Strain P87. Condition: Hyphal growth (RPMI + 10% serum at 37°C for 4 hours). Genes negatively regulated (4):
C6_02480W_A, CIT1, GPD1, TTR1

NanoString wt vs TF mutant (indirect evidence; PMID 31116789). Strain P76067. Condition: Hyphal growth (RPMI + 10% serum at 37°C for 4 hours). Genes positively regulated (7):
CAT1, CHT2, PCK1, PRA1, SHA3, STF2, YHB1

NanoString wt vs TF mutant (indirect evidence; PMID 31116789). Strain SC5314. Condition: Hyphal growth (RPMI + 10% serum at 37°C for 4 hours). Genes negatively regulated (15):
ECM331, FAV2, HYR1, PGA13, PGA25, PGA53, PHR2, RBR1, RBR2, SAP4, SAP5, SCW11, SOD4, TRR1, YWP1

NanoString wt vs TF mutant (indirect evidence; PMID 31116789). Strain P75010. Condition: Hyphal growth (RPMI + 10% serum at 37°C for 4 hours). Genes negatively regulated (2):
PGA37, SMC2

RT-PCR - wt vs TF mutant (indirect evidence; PMID 32205353). Strain SN250A-. Condition: Lee's glucose medium at 30.C (control). Genes positively regulated (1):
ALS3

Microarray analysis - WT vs TF Deletion (indirect evidence; PMID 22359502). Strain DAY185. Condition: Grown from overnight YPD cultures and inoculated into 50 ml Spider medium at OD 0.2 for 8 hours at 37°C with 220-rpm agitation. Transcription factor gene deletion. Genes positively regulated (110):
ACE2, ADH1, ADH5, ALS1, ALS3, ALS5, ARO8, BCR1, C1_05160C_A, C1_08350C_A, C1_08610C_A, C1_11270W_A, C1_11320C_A, C1_11850W_A, CWP419, C2_07630C_A, C3_01540W_A, C4_01710C_A, C4_07150W_A, C5_00040C_A, C6_03370W_A, C7_00310C_A, C7_01510W_A, C7_04320W_A, CAS5,
CDR1, CDR2, CHK1, CHT2, CHT3, CIT1, CNB1, CPH2, CRH11, CRZ2, GPI15, CR_01440C_A, CSA1, CSA2, ECE1, ECM33, ENA2, ENA21, ENG1, ERG1, ERG3, ERG6, EXG2, FBP1, FGR23,
FGR41, GAL1, GCN4, GNP1, GPD1, GPD2, GPI2, HGT6, HOG1, HSP104, HSP90, HWP1, IFE2, KGD1, KIP4, KRE1, MDR1, MET10, NRG1, PCK1, PES1, PFK1, PFK2, PGA13, PGA14,
PGA18, PGA34, PGA41, PGA48, PGA56, PGA7, PHO89, PHR1, RBT1, RBT5, RHD3, RHR2, RME1, RNR22, SAP9, SGA1, SOD5, SOD6, SSR1, STF2, STP4, TEC1, TPK1, TRR1, TRX1,
TYE7, UCF1, UME6, UTR2, VPS17, XYL2, YHB1, ZCF28, ZCF8, ZFU2

Microarray analysis - WT vs TF Deletion (indirect evidence; PMID 22359502). Strain DAY185. Condition: Grown from overnight YPD cultures and inoculated into 50 ml Spider medium at OD 0.2 for 8 hours at 37°C with 220-rpm agitation. Transcription factor gene deletion. Genes negatively regulated (44):
AOX2, C3_06860C_A, C4_00860C_A, C4_04250W_A, C6_00080C_A, CAT1, CSH1, CSR1, DDR48, ECM331, FAV2, FDH1, FGR6-4, GCA2, HTA2, IFD6, PDR16, PGA1, PGA17, PGA19, PGA23, PGA25, PGA32, PGA33, PGA45,
PGA58, PHR2, PLB4.5, PLB5, PRA1, RBD1, RBR1, RBR2, RCT1, SAP2, SAP4, SAP5, SCW4, SNF5, SOD4, TPK2, TUP1, ZRT101, ZRT2

Microarray analysis - WT vs TF Deletion (indirect evidence; PMID 22544909). Strain DAY185. Condition: Cells were grown in Spider medium (1% nutrient broth, 1% d-mannitol, 0.2% K2HPO4). Transcription factor gene deletion. Genes positively regulated (78):
ACE2, ACT1, ADH1, ADH5, ALS1, ALS3, ALS5, ALS6, ALS7, ARG81, ARO8, ARP3, C1_05160C_A, C1_08610C_A, C1_11270W_A, C1_11320C_A, C1_11850W_A, C2_07630C_A, C3_01540W_A, C3_04590W_A, C6_03370W_A, C7_01510W_A, CAP1, CDR1, CDR2,
CHT2, CHT3, CIT1, CRH11, CSA1, DAK2, ECE1, EFG1, ENA2, ENA21, FBP1, GAL1, GCN4, GLK1, GNP1, GPD2, HGT6, HOG1, HSP104, HSP70, HWP1, IFE2, IHD1, IRE1, KIP4,
KRE1, PCK1, PFK2, PGA13, PGA34, PGA48, PGA7, PHO89, PHR1, PIR1, RBT1, RBT5, RNR22, SAP1, SAP9, SCW11, SGA1, SOD5, SOD6, STF2, TEC1, TRR1, TRX1, TYE7, UCF1,
UME6, XYL2, YHB1

RNA-seq analysis - WT vs TF Deletion (indirect evidence; PMID 40673384). Strain SN250. Condition: Grown in Lee’s medium (pH 4.5) at 30 °C for 18 h, washed, then ~2 × 10⁶ cells were transferred to inducing media (Milli-Q H₂O with 10% FBS) and incubated at 37 °C for 1 h at 200 rpm to induce filamentation. Transcription factor gene deletion. Genes positively regulated (944):
AAF1, AAT21, ABD1, ABP2, ACE2, ACO2, ADE12, ADH5, AGC1, AHR1, AIP2, ALG11, ALG7, ALG8, ALK8, ALS3, AOX2, APC1, APE3, AQY1, ARD, ARF1, ARF3, ARG1, ARG81,
ARL1, ARO1, ARO3, ARO8, ARP1, ARR3, ASN1, ASR2, ASR3, ATF1, ATG1, ATO1, ATO10, AUT7, AXL1, BCR1, BDF1, BEM2, BIO32, BMH1, BMT5, BMT9, BNI1, BRG1, BUB2,
BUD20, BUL1, BUL4, C1_00270W_A, C1_00790W_A, C1_00830W_A, GEM1, KRP1, C1_01130W_A, C1_01360C_A, HOT1, C1_01400C_A, C1_01530C_A, C1_01540W_A, C1_01620C_A, C1_01710W_A, C1_01750W_A, NRI2, C1_01840C_A, C1_01930W_A, C1_02100W_A, ATG5, C1_02210W_A, C1_02370C_A, C1_02690C_A,
C1_02900C_A, C1_02970W_A, C1_03120W_A, C1_03410W_A, C1_03720C_A, CIS308, C1_04180W_A, C1_04270C_A, C1_04620W_A, C1_04640W_A, C1_04700C_A, C1_04790W_A, C1_04850C_A, C1_05120W_A, C1_05150C_A, C1_05390C_A, C1_05690C_A, C1_05890W_A, SKY1, C1_06350W_A, C1_06620C_A, C1_06630W_A, NAA20, C1_06660W_A, C1_06700W_A,
C1_06980C_A, C1_07040C_A, C1_07050C_A, C1_07220W_A, C1_07360W_A, C1_07450W_A, C1_07530W_A, C1_07650W_A, C1_07980C_A, C1_07990C_A, C1_08140W_A, C1_08440C_A, C1_08490W_A, YPK1, C1_08900W_A, MNN47, C1_09210C_A, C1_09300C_A, C1_09310C_A, C1_09440W_A, C1_09780C_A, C1_09840C_A, C1_10060C_A, C1_10170W_A, C1_10360C_A,
GPC1, C1_10510W_A, C1_10710C_A, C1_10910C_A, C1_10920W_A, C1_11080W_A, C1_11250W_A, C1_11270W_A, C1_11690W_A, CIS312, C1_11720W_A, C1_11730W_A, C1_11850W_A, C1_12060C_A, C1_12070C_A, C1_12470W_A, C1_12480W_A, C1_12530C_A, C1_12740W_A, C1_12860C_A, C1_12880C_A, C1_12900W_A, C1_12910W_A, C1_12930C_A, C1_13100W_A,
C1_13240W_A, C1_13750C_A, C1_13810W_A, ZMS1, C1_14170W_A, C1_14180W_A, C1_14530W_A, C2_00350W_A, C2_00390C_A, C2_00600C_A, C2_00640W_A, C2_00740C_A, C2_00790C_A, C2_00820W_A, C2_00860C_A, C2_00940W_A, C2_01240C_A, C2_01310W_A, C2_01340W_A, C2_01750C_A, C2_02050C_A, ZRT3, C2_02230C_A, C2_02390W_A, C2_02580W_A,
C2_02700C_A, C2_02820C_A, C2_02840C_A, C2_02920W_A, BNA31, C2_03500W_A, C2_03550C_A, C2_04110W_A, C2_04400W_A, C2_04430W_A, C2_04440W_A, C2_04450W_A, C2_05040C_A, C2_05330C_A, C2_05380W_A, C2_05640W_A, C2_05770W_A, C2_05900W_A, C2_06270W_A, C2_06280C_A, C2_06510W_A, C2_06650C_A, C2_06760C_A, C2_06930C_A, C2_07220W_A,
C2_07270W_A, C2_07390C_A, C2_07440C_A, C2_07580W_A, C2_07700C_A, C2_07710W_A, C2_07720C_A, C2_07790C_A, C2_08330W_A, C2_08340C_A, C2_08650W_A, C2_08700C_A, C2_08740W_A, IRF1, C2_08910C_A, C2_08950W_A, C2_08960C_A, C2_09480W_A, C2_09540W_A, C2_09820W_A, C2_09850C_A, C2_09870W_A, C2_09880C_A, C2_10000C_A, C2_10320C_A,
C2_10330C_A, C2_10470C_A, C2_10860C_A, C2_10870W_A, C3_00680C_A, C3_00940W_A, C3_01100W_A, C3_01210C_A, C3_01340W_A, C3_01800C_A, PAL1, C3_01900C_A, PMP3, C3_01950C_A, C3_02090C_A, C3_02260C_A, C3_02330C_A, C3_02630C_A, C3_02710W_A, C3_02750W_A, C3_02760C_A, C3_02840W_A, C3_02850C_A, C3_02870C_A, C3_02900W_A,
C3_03230C_A, C3_03460C_A, C3_03570C_A, C3_03760W_A, C3_03820C_A, C3_03980C_A, C3_04040W_A, C3_04350C_A, C3_04540C_A, C3_04730C_A, C3_05360C_A, C3_05410W_A, C3_05430W_A, C3_05460W_A, C3_05640W_A, C3_05750C_A, C3_05880C_A, C3_05900W_A, C3_05990C_A, C3_06110C_A, C3_06270C_A, C3_06400C_A, C3_06800C_A, C3_06950W_A, C3_06990W_A,
C3_07170C_A, C3_07280C_A, C3_07290W_A, C3_07460W_A, C3_07770C_A, C4_00610W_A, C4_00860C_A, C4_00910C_A, C4_00920C_A, C4_01420W_A, C4_01560C_A, C4_01800W_A, C4_02150C_A, C4_02520C_A, CAC1, C4_02880C_A, C4_03000C_A, C4_03160C_A, C4_03300C_A, C4_03460C_A, C4_03480C_A, C4_03530W_A, C4_03560W_A, C4_03690C_A, C4_03760W_A,
C4_03920W_A, C4_04020C_A, C4_04160W_A, C4_04190C_A, C4_04200C_A, C4_04230W_A, C4_04380C_A, OMA1, C4_04560C_A, C4_04620C_A, C4_05340W_A, C4_05440C_A, C4_05900C_A, C4_05980C_A, C4_06090C_A, C4_06660W_A, C4_07080C_A, BRR2, C5_00060C_A, EIP1, C5_00400C_A, C5_00530W_A, C5_00600C_A, C5_00760W_A, SET5,
C5_01220W_A, C5_01440C_A, C5_01960C_A, SRG1, C5_02780W_A, C5_02820C_A, RUT1, C5_03150W_A, C5_03480C_A, C5_03870C_A, C5_03880C_A, C5_03930C_A, C5_03940C_A, C5_03950W_A, C5_04360C_A, C5_04940W_A, C5_04980W_A, C5_05180W_A, C5_05200C_A, C5_05460C_A, C6_00080C_A, RHT1, C6_00290W_A, C6_00400C_A, C6_00730W_A,
C6_00810C_A, C6_01360W_A, C6_01400W_A, C6_01450C_A, C6_01940W_A, SLM2, C6_02160W_A, C6_02190C_A, C6_02210W_A, C6_02330W_A, C6_02450W_A, C6_02550W_A, C6_02930W_A, C6_02950C_A, C6_03090W_A, C6_03110C_A, C6_03370W_A, C6_03570W_A, C6_03600C_A, C6_03740W_A, C6_04120C_A, C6_04230W_A, C6_04280W_A, C6_04470C_A, C7_00030W_A,
C7_00190W_A, C7_00210C_A, C7_00230W_A, C7_00240W_A, C7_00270W_A, C7_00350C_A, GDA100, MSC3, C7_01170C_A, MDM12, C7_01380W_A, C7_01400C_A, C7_01490W_A, C7_01500W_A, C7_01950W_A, C7_02110W_A, C7_02130W_A, C7_02140W_A, C7_02350C_A, C7_02360W_A, C7_02450W_A, C7_02540W_A, C7_02600C_A, C7_03140W_A, C7_03230C_A,
C7_03240W_A, C7_03350C_A, C7_03410C_A, C7_03500W_A, C7_03580C_A, SDD3, C7_03620C_A, C7_03690W_A, C7_03730C_A, C7_03820C_A, C7_04060W_A, C7_04070C_A, C7_04080C_A, CAN3, CAP1, CAR1, CAS4, CAT8, CBP1, CCC1, CCE1, CDC10, CDC11, CDC13, CDC20,
CDC21, CDC28, CDC3, CDC34, CDC45, CDC5, CDC60, CDG1, CDR1, CDR2, CEK1, CEK2, CFL11, CHK1, CHL4, CHS1, CHS8, CHT2, CHT3, CLB2, CLB4, CPA1, CPH1, CRH11, CRH12,
CRZ1, CRZ2, CR_00290W_A, VHR1, CR_00830W_A, CR_01070W_A, CR_01220W_A, CR_01340W_A, NNF1, CR_01420W_A, CR_01630C_A, CR_01720W_A, FRK1, CR_02340W_A, CR_02430C_A, CR_02440W_A, CR_02460W_A, CR_02570C_A, CR_02680W_A, ATG13, CR_03020C_A, CR_03300C_A, CR_03480W_A, CR_03710C_A, CR_03730C_A,
CR_04220C_A, CR_04500C_A, CR_04600W_A, CR_04760C_A, CR_04770C_A, CR_04880W_A, CR_04970C_A, CIS305, CIS304, CR_05210W_A, CR_05330W_A, CR_05360C_A, CR_05370W_A, CR_05480W_A, CR_05540C_A, MDM36, CR_05800C_A, CR_05840W_A, CR_06020W_A, CR_06030C_A, CR_06040W_A, ICE2, CR_06650C_A, SPC97, CR_06790C_A,
CR_06870C_A, CR_07080W_A, CR_07110C_A, CR_07120C_A, CR_07170W_A, CR_07220C_A, CR_07230W_A, CR_07300W_A, CR_07340C_A, CR_07460C_A, CR_07680C_A, CR_07690W_A, CR_07700W_A, CR_07820W_A, CR_07830C_A, CR_07840C_A, CR_07850W_A, CR_08000C_A, CR_08430W_A, CR_08450C_A, CR_08470W_A, UBC9, CR_08720W_A, SLP3, CR_09040W_A,
CR_09050C_A, CR_09090C_A, CR_09140C_A, CR_09350C_A, STU2, CR_09560C_A, CR_09570W_A, CR_09590W_A, CR_09620C_A, CR_10060W_A, CR_10230W_A, CR_10800C_A, CSE4, CTA4, CTA6, CTM1, CTN1, CTN3, CTR2, CUP9, CWC22, CZF1, DAD2, DAD3, DAD4,
DAL5, DAL8, DAL9, DAM1, DAO2, DBF2, DBF4, DBR1, DCK1, DED81, DFI1, DIE2, DIP5, DLD1, DOT1, DOT6, DQD1, DRE2, DTD2, DUG3, DUN1, DYN1, EAP1, ECE1, ECM21,
ECM33, EFH1, ERG11, ERG13, ERG2, ERG251, ERG27, ERG4, ERG5, ERG6, ESP1, EXG2, EXO70, FAB1, FAV1, FAV3, FCR1, FCY23, FEN1, FEN12, FGR18, FGR23, FGR29, FGR37, FGR41,
FGR6-1, FHL1, FLC3, FLU1, FMP27, FMP45, FRP6, FUN31, GAC2, GAL102, GAL4, GAL7, GAP6, GCN4, GDI1, GDT1, GEF2, GFA1, GIN4, GIT1, GIT2, GLN3, GPA2, GPX2, GRE2,
GRS1, GST1, GTT13, GUT2, GYP5, HAK1, HAL9, HAM1, HAP41, HBR2, HEM2, HFL2, HGC1, HGT1, HGT10, HGT14, HGT17, HGT2, HGT5, HGT6, HGT7, HGT8, HHO1, HHT2, HHT21,
HIP1, HIS3, HIS4, HMO1, HNM4, HOF1, HOL2, HOM2, HSP21, HSP30, HSP31, HST1, HST7, HTA3, HTB1, HWP1, HXK1, HYR3, HYR4, IFF11, IFF6, IFI3, IHD1, ILS1, ILV1,
ILV2, ILV3, ILV5, INO1, INT1, IPK1, IPL1, IQG1, IRO1, IRR1, ISA1, JEN2, KAR3, KIP1, KIP2, KIP3, KTR4, LAG1, LEU1, LEU4, LEU42, LIG1, LIP1, LMO1, LRO1,
LTE1, LYS1, LYS4, MAE1, MAL31, MCM1, MCT1, MDG1, MDR1, MEA1, MEC3, MED3, MEP2, MES1, MIF2, MIG1, MKK2, MLC1, MLT1, MNL1, MNN11, MNN23, MOB1, MOH1, MP65,
MPH1, MPS1, MRR1, MRV2, MRV5, MSB1, MSB2, MUP1, NAG3, NAM7, NAR1, NAT4, NCE102, NMD5, NRM1, NUF2, NUP85, OLE2, OP4, OPT2, OPT3, OPT4, OPT6, OYE2, OYE22,
PCL5, PDR6, PDX3, PET127, PEX12, PEX14, PEX5, PGA1, PGA14, PGA17, PGA26, PGA27, PGA28, PGA31, PGA33, PGA34, PGA37, PGA4, PGA42, PGA55, PGA58, PGA59, PGA6, PGA61, PHM7,
PHO100, PLB2, PLB3, PLB5, PMC1, POL93, POT1-2, POX1, PPS1, PRB1, PRI2, PRN2, PRO1, PRO2, PRY1, PSF3, PSP1, PTH1, PTH2, PTP1, QDR1, QDR3, RAC1, RAD18, RAD32,
RAD51, RAD53, RAD54, RAD57, RAS1, RAS2, RAX2, RBT1, RBT4, RCE1, RDH54, RFX2, RHD2, RHD3, RHO1, RHO2, RIA1, RIM15, RKI1, RNR1, RNY11, ROM2, RPD3, RSR1, RTA2,
SAC7, SAP10, SAP2, SAP6, SAS2, SAS3, SCS7, SCW4, SEC2, SEC9, SEH1, SEO1, SER1, SER33, SET3, SFC1, SFH5, SFU1, SGA1, SGO1, SHA3, SIR2, SLD1, SMC1, SMI1,
SNG3, SNG4, SNQ2, SNX4, SNZ1, SOD6, SPC19, SPR1, SPR3, SPT14, SRD1, STB3, STB5, STD1, STE11, STE50, STF2, STP1, SUC1, SUN41, SUR2, SUR7, SVF1, SWD1, SWE1,
TEC1, TEM1, TERT, TFC4, TGL99, THI20, THI6, THR1, THR4, THS1, TNA1, TOS1, TPM2, TRM12, TRM2, TRS20, TRY5, TUB1, TUB2, TUB4, TYE7, UAP1, UBC15, UBC8, UGA1,
UGA33, UGA6, UGT51C1, UPC2, USO5, UTR2, VAC8, VAM3, VAN1, VAS1, VPS11, VPS20, VPS21, VPS28, WHI3, WOR1, WOR4, WSC4, XOG1, YCK2, YCS4, YHB4, YHB5, YIM1, YMC1,
YOR1, YPD1, YPS7, YPT1, YPT72, YTH1, YVC1, ZCF1, ZCF16, ZCF29, ZCF35, ZDS1, ZRT101, tE(UUC)1, tG(UCC)2, tL(CAA)4, tP(UGG)3, tR(CCU)1, tR(UCU)4

RNA-seq analysis - WT vs TF Deletion (indirect evidence; PMID 40673384). Strain SN250. Condition: Grown in Lee’s medium (pH 4.5) at 30 °C for 18 h, washed, then ~2 × 10⁶ cells were transferred to inducing media (10% Lee’s glucose medium, pH 7.2) and incubated at 37 °C for 1 h at 200 rpm to induce filamentation. Transcription factor gene deletion. Genes positively regulated (1082):
AAF1, ABG1, ABP1, ABP2, ACE2, ACH1, ACT1, ADR1, AGE1, AGE3, AGM1, AGO1, AHR1, AKL1, ALG11, ALG5, ALG6, ALG7, ALG8, ALG9, ALS3, AMS1, APL2, APL4, APM1,
ARC18, ARC40, ARE2, ARF2, ARF3, ARL1, ARO9, ARP1, ASE1, ASH1, ASR1, ASR3, ATO1, ATO2, ATO5, AVT4, AVT7, AYR2, BBC1, BCR1, BEM2, BEM3, BFA1, BGL2, BMH1,
BMT1, BMT5, BNI1, BRG1, BTA1, BUB1, BUD2, BUD7, C1_00020C_A, C1_00210C_A, C1_00270W_A, C1_00310W_A, C1_00410C_A, C1_00580W_A, C1_00630W_A, C1_00660C_A, C1_00830W_A, C1_01040W_A, C1_01290C_A, C1_01300W_A, C1_01340C_A, HOT1, C1_01400C_A, C1_01510W_A, C1_01930W_A,
C1_02000W_A, C1_02100W_A, C1_02160W_A, C1_02470W_A, C1_02500W_A, C1_02510W_A, C1_02690C_A, C1_02760W_A, TCB3, C1_03170C_A, C1_03330C_A, C1_03490W_A, C1_03600W_A, C1_03720C_A, C1_03750W_A, C1_03960C_A, C1_04110W_A, BST1, C1_04200C_A, C1_04280C_A, C1_04470C_A, C1_04620W_A, NEO1, C1_04700C_A, C1_04780C_A,
C1_04860W_A, C1_05320C_A, C1_05900W_A, C1_05920W_A, C1_05950C_A, C1_05980W_A, C1_06200W_A, C1_06270W_A, C1_06480C_A, C1_06600W_A, C1_06630W_A, C1_06920C_A, C1_07040C_A, C1_07100C_A, C1_07390W_A, C1_07440W_A, C1_07650W_A, C1_07780W_A, C1_08140W_A, YPK1, C1_08680C_A, C1_08900W_A, MNN47, C1_09280W_A, C1_09430W_A,
C1_09650W_A, C1_09940W_A, C1_10090C_A, C1_10320W_A, GPC1, C1_10510W_A, C1_10560C_A, TCB1, C1_10890C_A, C1_11140W_A, C1_11250W_A, C1_11270W_A, C1_11720W_A, C1_11730W_A, C1_11770C_A, C1_12430W_A, C1_12470W_A, C1_12530C_A, C1_12700W_A, C1_12740W_A, RIB7, C1_12830C_A, C1_12930C_A, C1_13100W_A, C1_13240W_A,
C1_13280C_A, CGA1, C1_13430C_A, C1_13490C_A, C1_13690C_A, C1_14030W_A, C1_14170W_A, RPN11, C1_14530W_A, C2_00060C_A, C2_00790C_A, C2_01310W_A, C2_01340W_A, C2_01450C_A, C2_01530C_A, C2_01680C_A, C2_02020W_A, C2_02050C_A, C2_02390W_A, C2_02410W_A, C2_02660W_A, C2_02840C_A, C2_02870W_A, C2_02920W_A, C2_03140C_A,
C2_03290W_A, C2_03340W_A, C2_03530W_A, C2_03780C_A, C2_03800C_A, SNF6, C2_04100W_A, C2_04430W_A, C2_04440W_A, C2_04450W_A, C2_04830W_A, C2_05130W_A, C2_05290C_A, C2_05510C_A, ECS2, OSH4, C2_05770W_A, C2_05850C_A, C2_05860C_A, C2_06320W_A, CIS302, C2_06630C_A, C2_06710W_A, C2_06740W_A, C2_06920C_A,
C2_06930C_A, C2_07180W_A, C2_07220W_A, C2_07390C_A, C2_07440C_A, C2_07650C_A, C2_07710W_A, C2_07720C_A, C2_07770C_A, C2_08160C_A, C2_08330W_A, C2_08340C_A, C2_08450W_A, C2_08740W_A, C2_08750W_A, IRF1, C2_08910C_A, RPN12, C2_09050C_A, C2_09070C_A, C2_09420W_A, C2_09540W_A, C2_09650W_A, C2_09680W_A, C2_09780C_A,
C2_09810C_A, C2_09820W_A, C2_09910C_A, C2_09970C_A, C2_10000C_A, C2_10010C_A, C2_10200W_A, C2_10320C_A, C2_10470C_A, C2_10670W_A, C2_10720C_A, C2_10860C_A, C2_10870W_A, C3_00010C_A, C3_00030C_A, C3_00400C_A, C3_00470W_A, C3_00520W_A, C3_00630W_A, C3_00790W_A, EIS1, C3_01020W_A, C3_01070C_A, C3_01130C_A, C3_01510W_A,
C3_01590W_A, C3_01690W_A, C3_01720C_A, C3_01800C_A, C3_01940C_A, C3_01950C_A, C3_02090C_A, C3_02250C_A, C3_02270W_A, C3_02330C_A, YSY6, C3_02570W_A, C3_02710W_A, C3_02720W_A, NSG2, C3_03080W_A, C3_03230C_A, C3_04130W_A, C3_04260W_A, C3_04330C_A, C3_04420W_A, C3_04540C_A, C3_04630W_A, C3_04720C_A, C3_04780C_A,
NUS1, C3_04970C_A, C3_05250C_A, C3_05280C_A, C3_05410W_A, C3_05450C_A, C3_05550C_A, C3_05750C_A, C3_05760W_A, C3_05880C_A, HAL3, C3_05990C_A, C3_06400C_A, C3_06410C_A, C3_06560W_A, C3_06670C_A, C3_06680C_A, C3_06690C_A, C3_06750W_A, C3_06810W_A, IML3, C3_06990W_A, C3_07110W_A, DRS2, C3_07350W_A,
C3_07460W_A, EVP1, C3_07770C_A, C3_07850W_A, C4_00030C_A, C4_00070C_A, C4_00170W_A, C4_00410W_A, YPP1, C4_00800W_A, C4_00840W_A, C4_00860C_A, C4_00950C_A, C4_01220C_A, C4_01230C_A, C4_01240C_A, C4_01290W_A, C4_01420W_A, C4_01860C_A, C4_01960C_A, C4_02400C_A, C4_02420C_A, C4_02460W_A, PRE7, C4_02860W_A,
